MNXR204355: reaction in the MetaNetX namespace

Reaction: 3-hydroxy trans7,10-hexadecadienoylcoa [side 1] = 3-hydroxy trans7,10-hexadecadienoylcoa [side 2]
Mass and charge balanced. Transport between compartments.
Compounds:
- 3-hydroxy trans7,10-hexadecadienoylcoa (MNXM1560282; vmhM:3thexddcoa), C37H58N7O18P3S, charge -4, SMILES CCCCC/C=C/C/C=C/CCCC(O)CC(=O)SCCN=C([O-])CCN=C([O-])[C@@H](O)C(C)(C)COP(=O)(O)OP(=O)(O)OC[C@@H]1O[C@H](N2C=NC3=C(N)N=CN=C32)[C@@H](O)[C@H]1OP(=O)([O-])[O-]

The same reaction in each source database:
- VMH C162ACBP: 3-hydroxy trans7,10-hexadecadienoylcoa [mitochondrion] => 3-hydroxy trans7,10-hexadecadienoylcoa [cytosol]
